ground state (2E,5E)-6-(3,4-dihydroxyphenyl)-2-hydroxy-4-oxohexa-2,5-dienoate (cpd34146) in ModelSEED biochemistry

formula C12H9O6, charge -1, mass 249.199; SMILES O=C(/C=C/c1ccc(O)c(O)c1)/C=C(/O)C(=O)[O-]; InChIKey IQCMUVAMSBTUJE-KFSGTSSPSA-M

Synonyms: ground state fungal oxyluciferin

MetaCyc CPD-20618

Formed in:
- excited state (2E,5E)-6-(3,4-dihydroxyphenyl)-2-hydroxy-4-oxohexa-2,5-dienoate <=> hn + ground state (2E,5E)-6-(3,4-dihydroxyphenyl)-2-hydroxy-4-oxohexa-2,5-dienoate (rxn40892)
Consumed in:
- H2O + ground state (2E,5E)-6-(3,4-dihydroxyphenyl)-2-hydroxy-4-oxohexa-2,5-dienoate => Pyruvate + H+ + Caffeate (rxn46843)